Reaction: H2O + O2 + Famciclovir <-> H2O2 + 6-Oxo-famciclovir (SABIO-RK)
MetaNetX Reaction: MNXR172070

Cavia porcellus: aldehyde oxidase (EC 1.2.3.1), AOX1 (H9TB17). Source: In vitro oxidation of famciclovir and 6-deoxypenciclovir by aldehyde oxidase from human, guinea pig, rabbit, and rat liver (PMID 9224775).
  H2O + Famciclovir + O2 => 6-Oxo-famciclovir + H2O2; tissue liver; rate law Michaelis-Menten; pH 7, 37 °C; Vmax/Km(Famciclovir) 0.04303 l g^-1 s^-1, Vmax 7.317e-06 ± 8e-07 mol s^-1 g^-1, Km(Famciclovir) 0.00017 ± 1e-05 M
Homo sapiens: aldehyde oxidase (EC 1.2.3.1), AOX1 (Q06278). Source: In vitro oxidation of famciclovir and 6-deoxypenciclovir by aldehyde oxidase from human, guinea pig, rabbit, and rat liver (PMID 9224775).
  Famciclovir + H2O + O2 => 6-Oxo-famciclovir + H2O2; tissue liver; rate law Michaelis-Menten; pH 7, 37 °C; Km(Famciclovir) 0.00015 M, Vmax 1.017e-06 mol s^-1 g^-1, Vmax/Km(Famciclovir) 0.006783 l g^-1 s^-1
Rattus norvegicus: aldehyde oxidase (EC 1.2.3.1), Aox1 (Q9Z0U5). Source: In vitro oxidation of famciclovir and 6-deoxypenciclovir by aldehyde oxidase from human, guinea pig, rabbit, and rat liver (PMID 9224775).
  O2 + H2O + Famciclovir => 6-Oxo-famciclovir + H2O2; tissue liver; rate law Michaelis-Menten; pH 7, 37 °C; Km(Famciclovir) 8e-05 ± 2e-05 M, Vmax/Km(Famciclovir) 0.008433 l g^-1 s^-1, Vmax 6.833e-07 ± 1.667e-07 mol s^-1 g^-1